Organism: Bartonella quintana (strain Toulouse) (Rochalimaea quintana)

Sub-pathway: GMP from XMP (L-Gln route)
Step 1 of 1: GMP synthase [glutamine-hydrolyzing], gene guaA (BQ01710), UniProt Q6G197, EC 6.3.5.2
  XMP + L-glutamine + ATP + H2O = GMP + L-glutamate + AMP + diphosphate + 2 H(+) [RHEA:11680]
  Function: Catalyzes the synthesis of GMP from XMP.
  Evidence for the pathway: by sequence model

Pathway: GMP biosynthesis (purine metabolism) in Bartonella quintana (strain Toulouse) (Rochalimaea quintana).
